ATP6V1B1 (Homo sapiens): relations recorded in Comparative Toxicogenomics Database
This database curates links between chemicals and genes. Its gene-to-gene pairs are inferred by rule, often only because both genes are linked to the same chemical, so the cited papers may not show a direct effect.

ATP6V1B1 has its expression controlled by TGFB1 [PMID 30165855].
ATP6V1B1 is affected by 17beta-estradiol [PMID 30165855]; 2-methylcholine [PMID 21179406]; Arsenic [PMID 25304211]; Resveratrol [PMID 23557933]; aflatoxin B1 [PMID 30157460, 32234424]; all-trans-retinoic acid [PMID 23830798]; benzo[a]pyrene [PMID 21871943, 27901495, 32234424]; benzo[e]pyrene [PMID 30157460]; beta-naphthoflavone [PMID 32858204]; bis(2-ethylhexyl) phthalate [PMID 31163220]; bisphenol A [PMID 31601247]; butanal [PMID 26079696]; cisplatin [PMID 27392435]; clozapine [PMID 34122009]; haloperidol [PMID 34122009]; hydralazine [PMID 17183730]; methapyrilene [PMID 30157460]; nickel atom [PMID 25583101]; paracetamol [PMID 26690555]; pentanal [PMID 26079696]; rotenone [PMID 31648047]; sodium arsenite [PMID 34032870]; triclosan [PMID 30510588]; valproic acid [PMID 17183730]; zoledronic acid [PMID 24714768].